MNXR191526: RXN-12854.c

Reaction: 5-(L-Alanin-3-yl)-2-hydroxy-cis,cis-muconate 6-semialdehyde (MNXM1368853) = H(+) (MNXM1) + (4Z)-4-[(2E)-3-carboxylato-3-hydroxyprop-2-en-1-ylidene]-3,4-dihydro-2H-pyrrole-2-carboxylate (MNXM9428) + H2O (WATER)
Mass and charge balanced.
Compounds:
- 5-(L-Alanin-3-yl)-2-hydroxy-cis,cis-muconate 6-semialdehyde (MNXM1368853; seedM:cpd02915), C9H10NO6, charge -1, SMILES [NH3+][C@@H](CC(C=O)C=CC(=O)C(=O)[O-])C(=O)[O-]
- H(+) (MNXM1; mnx:PROTON), H, charge 1, SMILES [H+]
- (4Z)-4-[(2E)-3-carboxylato-3-hydroxyprop-2-en-1-ylidene]-3,4-dihydro-2H-pyrrole-2-carboxylate (MNXM9428; seedM:cpd24083), C9H7NO5, charge -2, SMILES O=C([O-])C(=O)C=CC1C=NC(C(=O)[O-])C1
- H2O (WATER; mnx:WATER), H2O, charge 0, SMILES [H]O[H]

The same reaction in each source database:
- ModelSEED rxn23203 (RXN-12854.c): 5-(L-Alanin-3-yl)-2-hydroxy-cis,cis-muconate 6-semialdehyde = H2O + H+ + (4Z)-4-[(2E)-3-carboxylato-3-hydroxyprop-2-en-1-ylidene]-3,4-dihydro-2H-pyrrole-2-carboxylate
